Possible mechanism by which the growth of Marine Group II Euryarchaeota is stimulated by carbon flow affected by mesoscale eddies
Simulation of Enhanced Growth of Marine Group II Euryarchaeota From the Deep Chlorophyll Maximum of the Western Pacific Ocean: Implication for Upwelling Impact on Microbial Functions in the Photic Zone. Jinlong Dai, et al. Front Microbiol. 2020;11:571199. PMC7516215, F7

The possible mechanism by which the growth of Marine Group II Euryarchaeota is stimulated by carbon flow affected by mesoscale eddies. Particulate organic matter (POM) produced in the upper ocean enters the ocean interior by sedimentation and physical mixing and releases NH4+ under the action of heterotrophic microorganisms. MGI Thaumarchaeota couples the oxidation of ammonia with carbon fixation in HCO3– through the 3HP/4HB pathway, and the intermediate acetyl-CoA can act as a precursor of the TCA cycle and participate in the metabolism of MGII. Much organic matter produced by ammonia-oxidizing archaea stored in mesopelagic water is brought into the DCM layer by the mesoscale process. This new organic carbon provides a carbon source for heterotrophic MGII members and rapidly stimulates the growth of specific MGII taxa. The CO2 produced during degradation is released into the atmosphere by sea–air exchange or supplied to plankton of the DCM layer.
